Pathway figure: Gene–gene networks generated by pathway analysis.Notes: The networks were generated through the use of QIAGEN’s Ingenuity Pathway Analysis (IPA®, QIAGEN Redwood City, www.qiagen.com/ingenuity)
Paper: Identification and prioritization of candidate genes for symptom variability in breast cancer survivors based on disease characteristics at the cellular level. Theresa A Koleck, et al. Breast Cancer (Dove Med Press). 2016;8:29-37. PMC4790538, F3
Text mining of the figure suggests these Homo sapiens genes: BAG1, RRM2, DIAPH3, CENPA, BCL2, MYBL2, BIRC5, PGR, ERBB2, MELK, CCNB1, MMP11, NDC80, GRB7, RAB11FIP4, MPG, MPRIP, SH3RF1, TUBB2A, TANK, SIPA1L1, RACGAP1, PRSS23, AURKB, LMNB2, PRC1, ORC3, ORC4, EPHA4, KIF23, TXNDC11, ORC1, PPP2R5E, SHCBP1, MCM4, CMC2, CDT1, CDC45, CDC7, ETV2, UNK, SRC, MKI67, ESR1, SEMA6D, SCUBE2

Caption: Gene–gene networks generated by pathway analysis.Notes: The networks were generated through the use of QIAGEN’s Ingenuity Pathway Analysis (IPA®, QIAGEN Redwood City, www.qiagen.com/ingenuity). Identified candidate genes are highlighted in green. All identified candidate genes are included. The main associated functions of each network are as follows: (A) cancer, organismal injury and abnormalities, and reproductive system disease; (B) DNA replication, recombination, and repair, connective tissue disorders, and dental disease; and (C) cellular development, reproductive system development and function, and molecular transport. The node shapes and relationship type legend can be found at http://ingenuity.force.com/ipa/articles/Feature_Description/Legend.
